PDK1: innate immunity interactions
Curated in InnateDB. Organism: Homo sapiens.

- Complex of 3 interactors (physical association). anti tag coimmunoprecipitation, kidney cell line, PMID 18616680
- NPRL2 interacts with PDK1 (physical association). anti tag coimmunoprecipitation, kidney cell line, PMID 18616680; coimmunoprecipitation, epithelial cell, breast adenocarcinoma cell line, PMID 18616680
- Phosphorylation of AKT1 by PDK1 (phosphorylation; PDK1 as enzyme, AKT1 as enzyme target). protein kinase assay, PMID 9512493
- Phosphorylation of AKT2 by PDK1 (phosphorylation; PDK1 as enzyme, AKT2 as enzyme target). protein kinase assay, PMID 9512493
- Phosphorylation of PDK1 by SRC (phosphorylation reaction; SRC as enzyme, PDK1 as enzyme target). protein kinase assay, PMID 18616680
- RPS6KB1 interacts with PDK1 (physical association). coimmunoprecipitation, kidney cell line, PMID 16286006